Cyclin D1:Cdk6  (Cyclin D1:Cdk6 complex [cytosol])
Signalling relations curated in SPIKE. Organism: Homo sapiens.

- Complex with members: CDK6, CCND1